TH-YWHAG complex
Homo sapiens, CORUM

Tyrosine hydroxylase (TH) is a tetrahydrobiopterin-dependent enzyme that catalyzes the conversion of L-tyrosine to L-DOPA. This is the rate-limiting reaction in the synthesis of dopamine. The synthesis of catecholamines is tightly controlled through the regulation of TH activity, e.g. by binding to 14-3-3 proteins such as 14-3-3 protein gamma (YWHAG). Formation of the TH-YWHAG complex is dependent on TH (type1) phosphorylation at TH-pSer19 or TH-pSer19pSer40.

Functions: regulation of dopamine biosynthetic process
Cell line: in vitro
Purification: electron microscopy; mass spectrometry studies of complexes; molecular sieving; surface plasmon resonance
Reference: PMID 24947669

Subunits (2):
- TH (tyrosine hydroxylase): Tyrosine 3-monooxygenase; 4 copies
- YWHAG (tyrosine 3-monooxygenase/tryptophan 5-monooxygenase activation protein gamma): 14-3-3 protein gamma; 4 copies
